Pathway figure: Mapping Drug Physico-Chemical Features to Pathway Activity Reveals Molecular Networks Linked to Toxicity Outcome
Paper: Mapping Drug Physico-Chemical Features to Pathway Activity Reveals Molecular Networks Linked to Toxicity Outcome. Philipp Antczak, et al. PLoS One. 2010;5(8):e12385. PMC2929951, F8
Automatic matches of the figure's words to Homo sapiens gene names (unchecked): GSK3B, CTNNB1, APC, FN1, DAAM1, ROCK2, RHOA, NEFL, NEFM, NEFH, GPX1, CBL, SRC, TGFA, JUN, GRB2, MYC

Caption: The figure represents the detailed relationship between pathways associated to chemical hits and pathways associated to toxicity. Pathways with membrane component were mostly associated to chemical hits whereas pathways with downstream signalling components were mostly associated to toxicity. This figure represents three possible links between pathways associated to chemical hits (Wnt Signaling Pathway, Long-Term Depression and ErbB Signaling Pathway) and toxicity (Focal Adhesion, ALS and Pancreatic Cancer) through shared genes between the pathways. Although each link presents a mechanism of action these were only implied by the pathway associated to toxicity. Genes found to be up or down regulated have been marked with a red or a blue arrow respectively.
